Possible Homo sapiens genes, matched automatically to the figure's text: PAEP

Caption: Primary metabolic pathway reflecting the metabolite changes in C. mopane under different fire frequency regimes, low fire frequency (S6 and S2) and high fire frequency (S7 and S3). The relative values are represented by log2 of the ratio between S7/S6 ± SE and of the ratio between S3/S2 ± SE of ten accessions. Relative values are normalized to the internal standard (ribitol) and dry weight (DW) of the samples. Dots indicate that the differences are statistically significant by Student’s t-test (p < 0.05).
Paper: Characterization of the Primary Metabolome of Brachystegia boehmii and Colophospermum mopane under Different Fire Regimes in Miombo and Mopane African Woodlands. Jossias A. Duvane, et al. Front Plant Sci. 2017;8:2130. PMC5735074, F5
Pathway figure: Primary metabolic pathway reflecting the metabolite changes in C
